rtf1 (ZFIN:ZDB-GENE-030131-6778)
Organism: Danio rerio
Type: Gene Ontology causal activity model

Annotated activities:
- rtf1 acts causally upstream of or within neural crest cell development [genetic interaction: PMID 17721442]
- rtf1 acts causally upstream of or within somitogenesis [genetic interaction: PMID 17721442]
- rtf1 acts causally upstream of or within pigmentation [mutant phenotype: PMID 17721442]
- rtf1 acts causally upstream of or within heart development [mutant phenotype: PMID 17721442]
- rtf1 acts causally upstream of or within post-anal tail morphogenesis [genetic interaction: PMID 17721442]
Other statements:
- rtf1 (located in nucleus) [direct assay: PMID 21338598]